Relations of Homo sapiens MKNK1 in Comparative Toxicogenomics Database, through Pathway Commons
Pathway Commons computed the links between genes from records about chemicals. Many just mean that two genes share a chemical or a treatment in the cited papers.

MKNK1 changes the state of EIF4E [PMID 7782323, 9155017, 11154262, 11463832, 11606200, 11723111 and 43 more].
MKNK1 has its expression controlled by AKT1 [PMID 16763222].
MKNK1 has its state changed by ABCC1 [PMID 12018890, 23052202, 29042487]; AQP9 [PMID 15336539, 16968895, 19100828, 23563754, 25953102, 29042487]; CSF3 [PMID 22940758, 29042487]; MAPK14 [PMID 16982703, 17130135, 17590453, 17689282, 18299328, 19574459 and 3 more]; SLC2A1 [PMID 17064664, 29042487].
MKNK1 is affected by (-)-anisomycin [PMID 9545260]; 17beta-estradiol [PMID 22217510, 23094148]; 2-(2-amino-3-methoxyphenyl)chromen-4-one [PMID 9545260, 12781867]; 5-aza-2'-deoxycytidine [PMID 23300844]; Arsenic Trioxide [PMID 18299328, 20458559, 21461292, 29042487]; CGP 52608 [PMID 28238834]; D-glucitol [PMID 9545260]; N(alpha)-methyl-L-tryptophan [PMID 31054353]; SB 203580 [PMID 9545260, 12781867]; U0126 [PMID 12781867]; aristolochic acid A [PMID 33212167]; arsenite(3-) [PMID 9545260, 12781867]; benzo[a]pyrene [PMID 30157460]; cisplatin [PMID 23300844, 27514524]; copper(II) sulfate [PMID 19549813]; cyclosporin A [PMID 27989131]; doxorubicin [PMID 29803840]; hydrogen peroxide [PMID 9545260]; methyl methanesulfonate [PMID 23649840, 26011545]; norethisterone acetate [PMID 22217510]; paracetamol [PMID 22230336, 33387578]; phorbol 13-acetate 12-myristate [PMID 9545260, 12781867]; phosphate [PMID 16763222]; quercetin [PMID 27514524]; sorafenib [PMID 16109713].
MKNK1 is affected by sunitinib [PMID 31533062]; valproic acid [PMID 15901671, 23179753, 25979313, 27188386, 28001369, 29154799]; vorinostat [PMID 22083351].
MKNK1 is in a complex with RORA.